dolichyl-phosphate D-xylosyltransferase
Rhea reaction RHEA:15361

Enzyme classification: EC 2.4.2.32, dolichyl-phosphate D-xylosyltransferase
Equation: a di-trans,poly-cis-dolichyl phosphate + UDP-alpha-D-xylose = a di-trans,poly-cis-dolichyl D-xylosyl phosphate + UDP
Left side:
- a di-trans,poly-cis-dolichyl phosphate: POLYMER:19498; formula C20H35O4P(C5H8)n-1, charge (-2)(0)n-1; polymer of CHEBI:57683
- UDP-alpha-D-xylose [UDP-α-D-xylose(2−)]: CHEBI:57632; formula C14H20N2O16P2, charge -2; SMILES O=c1ccn([C@@H]2O[C@H](COP(=O)([O-])OP(=O)([O-])O[C@H]3OC[C@@H](O)[C@H](O)[C@H]3O)[C@@H](O)[C@H]2O)c(=O)[nH]1
Right side:
- a di-trans,poly-cis-dolichyl D-xylosyl phosphate: POLYMER:19500; formula C25H44O8P(C5H8)n-1, charge (-1)(0)n-1; polymer of CHEBI:58096
- UDP [UDP(3−)]: CHEBI:58223; formula C9H11N2O12P2, charge -3; SMILES O=c1ccn([C@@H]2O[C@H](COP(=O)([O-])OP(=O)([O-])[O-])[C@@H](O)[C@H]2O)c(=O)[nH]1
Status: approved, chemically balanced.
Gene Ontology function: GO:0047283 dolichyl-phosphate D-xylosyltransferase activity
Cross-references: MetaCyc 2.4.2.32-RXN; KEGG R01472

Literature: PMID:4823870
